Protein: NSF (N-ethylmaleimide sensitive factor, vesicle fusing ATPase)
Organism: Homo sapiens
Source: PhosphoSitePlus regulatory sites
Protein type: Adaptor/scaffold; Autophagy; EC 3.6.4.6; Protease; Vesicle
UniProt: P46459

Modified sites with a known effect (2):
- Y83 phosphorylation: QEIEVSLyTFDKAKQ | domain CDC48_N | function: molecular association, regulation; enzymatic activity, inhibited; enzymatic activity, induced | process: exocytosis, inhibited | protein binding: SNAP-alpha (disrupted); PTP1B (induced) | PMID 15322554; 31194868
- T645 phosphorylation: RKLLIIGtTSRKDVL | domain AAA | function: enzymatic activity, induced | note: increases NSF ATPase activity, increases the rate of SNARE complex disassembling | PMID 26758690
